Arsenite (cpd04098) in ModelSEED biochemistry

formula H2AsO3, charge -1, mass 126.0; SMILES [O-][As](O)O; InChIKey AQLMHYSWFMLWBS-UHFFFAOYSA-N

Synonyms: Arsenic trioxide; Arsenous oxide; As(OH)3; CPD0-2040; H2AsO3(-); H3AsO3; HAsO32-; TRIHYDROXYARSENITE(III)

KEGG C06697, C13619; MetaCyc CPD-24318, CPD-24319, CPD-763; ChEBI 29242; BiGG aso3

Formed in:
- Arsenite [inside] <=> Arsenite [outside] (rxn05507)
- Arsenate + Glutaredoxin <=> Arsenite + Glutaredoxin disulfide (rxn06961, EC 1.20.4.1)
- H2O [inside] + ATP [inside] + Arsenite [inside] => ADP [inside] + Phosphate [inside] + H+ [inside] + Arsenite [outside] (rxn08163, EC 3.6.3.16, 7.3.2.h)
- 2 GSH + H+ + Arsenate => H2O + Oxidized glutathione + Arsenite (rxn08171)
- Arsenate + glutaredoxin (reduced) <=> Arsenite + Glutaredoxin disulfide (rxn13810)
- Arsonoacetate + Donor-H2 <=> Acetate + Arsenite + Acceptor (rxn20724)
- Arsenate + Red-Thioredoxin <=> Arsenite + Ox-Thioredoxin (rxn21091)
- arseno-mycothiol + Mycoredoxins <=> Arsenite + Mycothiol-mycoredoxin-mixed-disulfides (rxn21473, EC 1.20.4.3)
- H+ + Dihydrolipoate + ribose-1-arsenate => Arsenite + (R)-Lipoic acid + RIBOSE (rxn24223)
- H+ + Arsenate + Red-Glutaredoxins <=> H2O + Arsenite + Ox-Glutaredoxins (rxn25858, EC 1.20.4.1)
- H+ + Dihydrolipoate + ribose-1-arsenate => Lipoate + Arsenite + Ribose (rxn30882)
- 2 GSH + Arsenate <=> Oxidized glutathione + Arsenite (rxn30980)
- H+ + Dihydrolipoate + ribose-1-arsenate => Arsenite + (R)-Lipoic acid + beta-D-Ribofuranose (rxn37275)
- H+ + Arsenate + Red-Thioredoxin <=> H2O + Arsenite + Ox-Thioredoxin (rxn40605, EC 1.20.4.4)
- 3 H+ [inside] + Arsenate [inside] + 2 Cytochromes-C-Reduced [outside] <=> H2O [inside] + Arsenite [inside] + 2 Cytochromes-C-Oxidized [outside] (rxn40617, EC 1.20.2.1)
- arseno-mycothiol + L-Cysteine-Desulfurases <=> Arsenite + Mycothiol-mycoredoxin-mixed-disulfides (rxn42656, EC 1.20.4.3)
- H+ [outside] + Arsenite [inside] <=> H+ [inside] + Arsenite [outside] (rxn42976)
- 3 H+ + Arsenate + 2 e- <=> H2O + Arsenite (rxn43176)
- H+ + Dihydrolipoate + ribose-1-arsenate => D-Ribose + Arsenite + (R)-Lipoic acid (rxn43590)
- 3 H+ [outside] + Arsenate [outside] + 2 Reduced-Azurins [inside] <=> H2O [outside] + Arsenite [outside] + 2 Oxidized-Azurins [inside] (rxn44214, EC 1.20.9.1)
- GSH + H+ + Arsenate + [glutaredoxin]-dithiol <=> H2O + Arsenite + glutathionyl-S-S-[glutaredoxin] (rxn49449)
- H+ + Arsenate + thioredoxin-dithiol <=> H2O + Arsenite + trdox (rxn51808)
- H+ + arseno-mycothiol + L-Cysteine-Desulfurases <=> Arsenite + [mycoredoxin]-S-mycothiol-L-cysteine (rxn53625)
- 4 H+ [outside] + Arsenate [outside] + 2 Cytochromes-C-Reduced [inside] <=> H2O [outside] + H+ [inside] + Arsenite [outside] + 2 Cytochromes-C-Oxidized [inside] (rxn57891)
- 4 H+ [outside] + Arsenate [outside] + 2 Reduced-Azurins [inside] <=> H2O [outside] + H+ [inside] + Arsenite [outside] + 2 Oxidized-Azurins [inside] (rxn57925)
- O2 + Donor-H2 + (4-aminophenyl)arsonous acid <=> Arsenite + Acceptor + 4-aminocyclohexa-2,5-dien-1-one (rxn58216)
- GSH + H+ + Arsenate + Red-Glutaredoxins <=> H2O + Arsenite + a [glutaredoxin]-glutathione disulfide (rxn58289)
- 2 H2O + S-arsorososulfanethiol-[arsenate reductase] <=> Arsenite + L-Cysteine-Desulfurases (rxn58463)
- 4 H2O [inside] + ATP [inside] + H+ [inside] + an arsenite-[ArsD arsenite metallochaperone] complex [inside] <=> ADP [inside] + Phosphate [inside] + Arsenite [outside] + an [ArsD arsenite metallochaperone] [inside] (rxn58466)
- O2 + H+ + Donor-H2 + roxarsone (III) <=> Arsenite + Acceptor + 4-hydroxy-3-nitrocyclohexa-2,5-dien-1-one (rxn58842)
- O2 + Donor-H2 + 2-(dihydroxyarsanyl)acetate <=> Glycolate + Arsenite + Acceptor (rxn59023)
- 4 H+ [outside] + Arsenate [outside] + 2 e- [inside] <=> H2O [outside] + Arsenite [outside] (rxn59200)
- 4 H+ [inside] + Arsenate [inside] + 2 e- [outside] <=> H2O [inside] + Arsenite [inside] (rxn59219)
- O2 + Methylarsonite + Donor-H2 <=> Methanol + Arsenite + Acceptor (rxn59632)
- O2 + Donor-H2 + nitarsone (III) <=> Arsenite + Acceptor + 4-nitrocyclohexa-2,5-dien-1-one (rxn60549)
- Arsenite <=> Arsenite (rxn60739)
Consumed in:
- S-Adenosyl-L-methionine + Arsenite <=> S-Adenosyl-homocysteine + H+ + Methylarsonate (rxn04009, EC 2.1.1.137)
- H2O + Arsenite + Oxidized azurin <=> 3 H+ + Arsenate + Reduced azurin (rxn06963, EC 1.20.98.1)
- Arsenite + A <=> Arsenate + AH2 (rxn06964, EC 1.20.99.1)
- H2O + Arsenite + 2 Oxidized azurin <=> 3 H+ + Arsenate + 2 Reduced azurin (rxn14036, EC 1.20.9.1)
- H2O + 2 Cytochrome c3+ + Arsenite <=> H+ + 2 Cytochrome c2+ + Arsenate (rxn16629, EC 1.20.2.1, 1.20.9.1)
- H2O + Arsenite + 2 Oxidized-Azurins <=> 3 H+ + Arsenate + 2 Reduced-Azurins (rxn17216, EC 1.20.9.1)
- H2O + Arsenite + Acceptor <=> H+ + Arsenate + Donor-H2 (rxn17217, EC 1.20.99.1)
- H2O + Arsenite + 2 Cytochromes-C-Oxidized <=> 3 H+ + Arsenate + 2 Cytochromes-C-Reduced (rxn23021, EC 1.20.2.1)
- Arsenite + EG12235-MONOMER <=> CPLX0-7736 (rxn28722)
- H2O + Arsenite + Sulfur-Acceptors <=> 3 H+ + Arsenate + Donor-H2 (rxn49207)
- H2O + Arsenite + 2 Fe(III)-[cytochrome c] <=> 3 H+ + Arsenate + 2 Fe(II)-[cytochrome c] (rxn54668)
- 3 GSH + H+ + Arsenite => 3 H2O + arsenic triglutathione (rxn56712)
- H+ + TSH + Arsenite <=> 2 H2O + arsenic trypanothione (rxn57132)
- Arsenite => H2O + oxoarsinite (rxn58260)
- 2 H+ + 2 Arsenite => 3 H2O + arsenic trioxide (rxn59645)
- H+ + Arsenite + phytochelatin 3 => 3 H2O + arsenic-phytochelatin 3 (rxn59793)
- S + Arsenite <=> H+ + sulfanylarsonate (rxn60699)